Translation factors
Organism: Drosophila melanogaster. WikiPathways WP537.
Classified as: translation pathway

Protein synthesis is the ultimate step of gene expression and a key control point for regulation. In particular, it enables cells to rapidly manipulate protein production without new mRNA synthesis, processing, or export. This pathway gives an overview of the translation factors involved in this process. 
Description from source pathway: http://wikipathways.org/index.php/Pathway:WP107 (translated via homology)

Interactions (the order is not curated; it follows the arrows of the diagram):
1. EEF2K -> Ef2b (eEF2)
2. eIF-5A (eEF5) -> AUG
3. mRNA is linked to AAAAAAAAAAAAAAA

Also drawn, without a connecting line: Adam (eIF3j); Ef1alpha48D (eEF1alpha1); eRF1; Trip1 (eIF3i); Ef1alpha100E (eEF1alpha2); eIF-3p40 (eIF3h); Ef1beta (eEF1beta); GSPT2; eIF2B-alpha (eIF2Balpha); CG10881 (eIF3g2); Ef1gamma (eEF1gamma); eIF2B-beta (eIF2Bbeta); CG9769 (eIF3f1); eEF1delta; eIF2B-gamma (eIF2Bgamma); Int6 (eIF3e); eIF2B-delta (eIF2Bdelta); eIF-3p66 (eIF3d1); eIF2B-epsilon (eIF2Bepsilon); EIF3S8; eIF3-S9 (eIF3b); eIF3-S10 (eIF3a); KIAA0664; eIF-1A (eIF1A); eIF-2alpha (eIF2alpha); EIF2AK1 (eIF2alpha); EIF1AY; eIF-2beta (eIF2beta); Su(var)3-9 (eIF2gamma); PEK; eIF5B; eIF6; eIF5; EIF4EBP1; EIF4EBP2; EIF4EBP3; CG17737 (eIF1); EIF4A1; eIF-4a (eIF4A); eIF-4B (eIF4B); EIF4G1; Rbp2 (eIF4H1); eIF-4G (eIF4G1); pAbp; CG8963 (Paip1)

Genes and proteins (38): eIF2Balpha, eIF2Bbeta, eIF2Bgamma, eIF2Bdelta, eIF2Bepsilon, PEK, eIF3j, eIF3i, eIF3h, eIF3g2, eIF3f1, eIF3e, eIF3d1, eIF4A, eIF4B, eIF4H1, eIF4E1, eIF1, Paip1, eEF1alpha2, eEF1beta, eEF1delta, eEF1gamma, eEF2, eRF1, pAbp, eIF4G1, eIF2alpha, eIF2beta, eIF2gamma, eIF5B, eIF1A, eIF3a, eIF3b, eIF5, eEF5, eIF6, eEF1alpha1

Diagram labels: HOMOLOGY MAPP; Initiation; Elongation; Termination; Binds aminoacyl-tRNA; Translocation; 60S Subunit; Guanine Nucleotide Exchange; 40S Subunit; Recruitment of 43S; Pre-initiation Complex; and first peptide bond; scanning; Cap Binding Complex
Notes on components:
- EIF2AK2: now E2K2_HUMAN
- EIF4G1: TrEMBL accession number O43177 refers to same protein.